Organism: Escherichia coli K-12 MG1655
EC: 3.1.26.-

Protein: UPF0701 protein YicC (yicC, b3644, UniProt P23839)